# hsa-miR-4781-3p

Organism: Homo sapiens
Source: miRTarBase
Content: experimentally tested microRNA to target interactions; genes are those of the organism named

Repressed targets with strong evidence (1):
- SMAD5 (SMAD family member 5): Luciferase reporter assay, Western blotting, Immunofluorescence, Flow cytometry (site TTCTGACAATTCTAGCA); PMID 35003269

Weak evidence from HITS-CLIP, PMID 19536157 (6):
- BBX (BBX high mobility group box domain containing)
- IFT54 (intraflagellar transport 54)
- LYRM7 (LYR motif containing 7)
- NDUFAF7 (NADH:ubiquinone oxidoreductase complex assembly factor 7)
- TEX56P (testis expressed 56, pseudogene)
- YTHDC1 (YTH N6-methyladenosine RNA binding protein C1)

Weak evidence from HITS-CLIP, PMID 21572407 (9):
- PNPT1 (polyribonucleotide nucleotidyltransferase 1)
- CYB5B (cytochrome b5 type B)
- RRP36 (ribosomal RNA processing 36)
- NCBP2 (nuclear cap binding protein subunit 2)
- ZNF154 (zinc finger protein 154)
- ACTR5 (actin related protein 5)
- MAFF (MAF bZIP transcription factor F)
- SLC35F6 (solute carrier family 35 member F6)
- RFK (riboflavin kinase)

Weak evidence from HITS-CLIP, PMID 23313552 (19):
ABHD18, AKAP6, CACUL1, CCDC90B, CORO7, CYP27C1, DIPK2B, FKBP14, FLYWCH2, HEATR5A, IYD, LARS1, MAP4K2, MOB1B, SUSD1, TNRC6B, TRAT1, TYRO3, ZNF70

Weak evidence from HITS-CLIP, PMID 23706177 (1):
TRMT9B

Weak evidence from HITS-CLIP, PMID 23824327 (67):
ABRACL, ATP1A2, ATXN3, BCL2L15, BLOC1S6, C22orf39, C2orf68, C8orf44-SGK3, CARHSP1, CD300E, CHCHD4, COG6, CREG2, CWF19L1, CYCS, CYP2W1, DENND6A, EIF4E, FGFR1OP2, FPR1, GAN, GATAD1, GCLM, GDE1, GMEB1,
GPR156, HARBI1, HAUS2, HYCC2, IFNAR1, KIAA0586, KLB, KLHL27, LRPAP1, LZIC, MIOX, MYO6, NEK8, NFKBID, NPHP3, NUBPL, PAK3, PARP2, PLIN3, POLR3A, PRR13, RABGAP1L, RABL3, RSBN1L, SGK3,
SGSM1, SHE, SLC38A7, SMCR8, SPPL3, TIAL1, TIMM10, TRMT10C, TTPAL, UQCRB, UTP6, WDR91, YIPF4, YME1L1, ZNF101, ZNF285, ZNF573

Weak evidence from HITS-CLIP, PMID 27418678 (2):
ATAD3C, SSTR2

Weak evidence from PAR-CLIP, HITS-CLIP, PMID 21572407 (1):
QNG1

Weak evidence from PAR-CLIP, PMID 20371350 (5):
SHH RPP14 TMPO CHORDC1 SDE2

Weak evidence from PAR-CLIP, PMID 21572407 (16):
- SLC30A5 (solute carrier family 30 member 5)
- CGAS (cyclic GMP-AMP synthase)
- AP1S1 (adaptor related protein complex 1 subunit sigma 1)
- ZNF662 (zinc finger protein 662)
- BAG4 (BAG cochaperone 4)
- ZNF449 (zinc finger protein 449)
- ZNF71 (zinc finger protein 71)
- PPIC (peptidylprolyl isomerase C)
- CCNK (cyclin K)
- LCOR (ligand dependent nuclear receptor corepressor)
- KIAA1549 (KIAA1549)
- DCAF5 (DDB1 and CUL4 associated factor 5)
- ANKS1A (ankyrin repeat and sterile alpha motif domain containing 1A)
- EMB (embigin)
- TRAF1 (TNF receptor associated factor 1)
- RNF20 (ring finger protein 20)

Weak evidence from PAR-CLIP, PMID 22012620 (14):
- ACOT9 (acyl-CoA thioesterase 9)
- CCDC117 (coiled-coil domain containing 117)
- CD1D (CD1d molecule)
- CEP57L1 (centrosomal protein 57 like 1)
- CHRNB1 (cholinergic receptor nicotinic beta 1 subunit)
- GPR82 (G protein-coupled receptor 82)
- PRORP (protein only RNase P catalytic subunit)
- SEC14L5 (SEC14 like lipid binding 5)
- SLC25A16 (solute carrier family 25 member 16)
- TIMM29 (translocase of inner mitochondrial membrane 29)
- TM4SF5 (transmembrane 4 L six family member 5)
- YWHAB (tyrosine 3-monooxygenase/tryptophan 5-monooxygenase activation protein beta)
- ZNF546 (zinc finger protein 546)
- ZNF621 (zinc finger protein 621)

Weak evidence from PAR-CLIP, PMID 22100165 (3):
F2RL2, KIF1B, RORA

Weak evidence from PAR-CLIP, PMID 22291592 (1):
SH3BGRL

Weak evidence from PAR-CLIP, PMID 23446348 (37):
- ATP8B1 (ATPase phospholipid transporting 8B1)
- ZNF584 (zinc finger protein 584)
- SCUBE3 (signal peptide, CUB domain and EGF like domain containing 3)
- TRMO (tRNA methyltransferase O)
- DNASE2 (deoxyribonuclease 2, lysosomal)
- RBM4B (RNA binding motif protein 4B)
- RDH11 (retinol dehydrogenase 11)
- ZNF579 (zinc finger protein 579)
- OTUD6A (OTU deubiquitinase 6A)
- PEX26 (peroxisomal biogenesis factor 26)
- TMEM154 (transmembrane protein 154)
- DMXL1 (Dmx like 1)
- DENND4C (DENN domain containing 4C)
- AGTPBP1 (ATP/GTP binding carboxypeptidase 1)
- PLXDC2 (plexin domain containing 2)
- QSOX1 (quiescin sulfhydryl oxidase 1)
- SLC4A1 (solute carrier family 4 member 1 (Diego blood group))
- ZFP14 (ZFP14 zinc finger protein)
- DCTN6 (dynactin subunit 6)
- FBXL13 (F-box and leucine rich repeat protein 13)
- TRIM72 (tripartite motif containing 72)
- DNAJC8 (DnaJ heat shock protein family (Hsp40) member C8)
- HACD4 (3-hydroxyacyl-CoA dehydratase 4)
- GLA (galactosidase alpha)
- LMOD3 (leiomodin 3)
- ALG1 (ALG1 chitobiosyldiphosphodolichol beta-mannosyltransferase)
- CSNK1E (casein kinase 1 epsilon)
- TRMT10B (tRNA methyltransferase 10B)
- ZNF347 (zinc finger protein 347)
- MINDY2 (MINDY lysine 48 deubiquitinase 2)
- ZSWIM6 (zinc finger SWIM-type containing 6)
- LAYN (layilin)
- GSG1 (germ cell associated 1)
- SPTLC2 (serine palmitoyltransferase long chain base subunit 2)
- CHAF1B (chromatin assembly factor 1 subunit B)
- GMPS (guanosine monophosphate synthase)
- MANEAL (mannosidase endo-alpha like)

Weak evidence from PAR-CLIP, PMID 23592263 (17):
AKT3, C19orf53, CCND1, CYP4A11, CYP4A22, FLVCR1, FOXN2, HAPSTR1, IFRD1, NUCB1, NUFIP2, OSBPL10, OXR1, PAGR1, PHF19, PRKAA1, STAU1

Weak evidence from PAR-CLIP, PMID 24398324 (6):
AP3B2, NFATC2IP, PGAM5, ZNF485, PIGO, UTP4

Weak evidence from PAR-CLIP, PMID 26701625 (4):
CHP1, FBRS, DOT1L, STMP1

Weak evidence from PAR-CLIP, PMID 27292025 (1):
- DNAJB4 (DnaJ heat shock protein family (Hsp40) member B4)
